Class: transporter

Members:
MFSD2 lysolipid transporter A, lysophospholipid: MFSD2A (MFSD2 lysolipid transporter A, lysophospholipid)
MFSD2 lysolipid transporter B, sphingolipid: MFSD2B (MFSD2 lysolipid transporter B, sphingolipid)

Target family: SLC59 Sodium-dependent lysophosphatidylcholine symporter family